Complex: KLHDC2-Elongin C-Elongin B E3 ubiquitin ligase complex
Organism: Homo sapiens
Complex Portal accession: CPX-2226
Also called: CRL2( KLHDC2) complex; CBC(KLHDC2) complex

E3 ubiquitin ligase complex which targets degradation signals (degrons) within the C-termini of substrate proteins in a pathway termed destruction via C-end degrons (DesCEND). The C-degron is generally a motif of fewer than ten residues ending with -Gly-Gly and can be present in full-length proteins, truncated proteins or proteolytically cleaved forms. Substrates include early terminated selenoproteins SelK (Q9Y6D0) and SelS (Q9BQE4) and the N-terminal proteolytic product of the USP1 deubiquitinating enzyme (O94782),

Properties: The cullin protein (CUL2) acts as an assembly factor that provides a scaffold for assembly of a RING box-domain protein (RBX1), the adaptor subunits (ELOB and ELOC) and a substrate receptor (KLHDC2) which in turn recognize specific substrate proteins for ubiquitination.

Gene Ontology: Cul2-RING ubiquitin ligase complex (GO:0031462); ubiquitin protein ligase activity (GO:0061630); ubiquitin-dependent protein catabolic process via the C-end degron rule pathway (GO:0140627)

Components:
- RBX1 (E3 ubiquitin-protein ligase RBX1, UniProt P62877)
- CUL2 (Cullin-2, UniProt Q13617)
- ELOC (Elongin-C, UniProt Q15369)
- ELOB (Elongin-B, UniProt Q15370)
- KLHDC2 (Kelch domain-containing protein 2, UniProt Q9Y2U9)

EC: 2.3.2.27
PDB structures: 8SH2
EMDB maps: EMD-40477
Evidence: biological system reconstruction evidence based on inference from background scientific knowledge used in manual assertion (ECO:0005547)
References: PMID 27222660, PMID 22649776, PMID 29779948, PMID 32627813